Regulated entity: FGF2
Type: protein
Organism: Homo sapiens
Identifier: P09038
Protein name: Fibroblast growth factor 2

Curated causal relations that act on it:
- HOXB7 (Homeobox protein Hox-B7) increases the expression of FGF2 by transcriptional regulation.
  Evidence (PMID 8756643; Homo sapiens, HeLa cell): Band shift and cotransfection experiments showed that HOXB7 directly transactivates the hFGF gene through one out of five putative homeodomain binding sites present in its promoter.
- TP53 (Cellular tumor antigen p53) represses the expression of FGF2 by transcriptional regulation (indirect).
  Evidence (PMID 10029407; Homo sapiens): p53 transcriptionally activates expression of the genes encoding epidermal growth factor receptor, matrix metalloproteinase (MMP)-2, cathepsin D, and thrombospondin-1 but represses expression of the genes encoding basic fibroblast growth factor and multidrug resistance-1.